Pathway figure: Biosynthetic pathway of sesquiterpene lactones
Paper: Exploring sesquiterpene lactones: structural diversity and antiviral therapeutic insights. Yhiya Amen, et al. RSC Adv. 2025 Jan 22;15(3). PMC11751675, F2
